Drug: Kanamycin sulfate (JP18)
KEGG drug D03262

Properties:
- Formula: C18H36N4O11. xH2SO4

Efficacy:
- Antibacterial, Protein biosynthesis inhibitor

Targets:
- 30S ribosomal subunit

Pathways of the targets:
- Ribosome (ko03010)

Class:
- Antibacterial
- DG01447  Aminoglycoside antibiotic
- DG01966  Antitubercular

Classification:
- Anatomical Therapeutic Chemical (ATC) classification > A ALIMENTARY TRACT AND METABOLISM > A07 ANTIDIARRHEALS, INTESTINAL ANTIINFLAMMATORY/ANTIINFECTIVE AGENTS > A07A INTESTINAL ANTIINFECTIVES > A07AA Antibiotics > A07AA08 Kanamycin
- Anatomical Therapeutic Chemical (ATC) classification > J ANTIINFECTIVES FOR SYSTEMIC USE > J01 ANTIBACTERIALS FOR SYSTEMIC USE > J01G AMINOGLYCOSIDE ANTIBACTERIALS > J01GB Other aminoglycosides > J01GB04 Kanamycin
- Anatomical Therapeutic Chemical (ATC) classification > S SENSORY ORGANS > S01 OPHTHALMOLOGICALS > S01A ANTIINFECTIVES > S01AA Antibiotics > S01AA24 Kanamycin
- Therapeutic category of drugs in Japan > 6  Agents against pathologic organisms and parasites > 61  Antibiotics > 616  Acting mainly on acid-fast bacteria > 6169  Others
- Drug groups > Antibacterial > DG01447  Aminoglycoside antibiotic > DG00085  Kanamycin
- Drug groups > Antibacterial > DG01966  Antitubercular > DG00085  Kanamycin
- Drug classes > Antibacterial > DG01447  Aminoglycoside antibiotic
- Antimicrobials > Antibacterials > Protein biosynthesis inhibitor > Aminoglycoside
- Drugs listed in the Japanese Pharmacopoeia > Chemicals

Comment:
- Therapeutic category: 6169
- ATC code: A07AA08 J01GB04 S01AA24
- Chemical structure group: DG00085
- Product (DG00085): D00866<JP> D03262<JP>

Cross-references:
- PubChem: 17397415
- LigandBox: D03262
